Organism: Staphylococcus epidermidis (strain ATCC 35984 / DSM 28319 / BCRC 17069 / CCUG 31568 / BM 3577 / RP62A)

Sub-pathway: heme A from heme O
Step 1 of 1: Heme A synthase, gene ctaA (SERP0705), UniProt Q5HQ52, EC 1.17.99.9
  Fe(II)-heme o + 2 A + H2O => Fe(II)-heme a + 2 AH2 [RHEA:63388]
  Cofactors: heme b
  Location: Cell membrane; Multi-pass membrane protein
  Function: Catalyzes the conversion of heme O to heme A by two successive hydroxylations of the methyl group at C8. The first hydroxylation forms heme I, the second hydroxylation results in an unstable dihydroxymethyl group, which spontaneously dehydrates, resulting in the formyl group of heme A.
  Evidence for the pathway: by sequence model

Pathway: heme A biosynthesis (porphyrin-containing compound metabolism) in Staphylococcus epidermidis (strain ATCC 35984 / DSM 28319 / BCRC 17069 / CCUG 31568 / BM 3577 / RP62A).
